Transcription factor: TBC1D22A (TBC1 domain family member 22A)
Species: Homo sapiens
Database: TRRUST v2
Content: regulatory links found by sentence-based text mining and checked by hand

Targets, direction not stated (1):
- ACBD3 (acyl-CoA binding domain containing 3): PMID 23572552
